Recon3D: Protein degradation
Organism: Homo sapiens
8 reactions and 18 genes.

reaction | equation | compartment | EC | gene rule | PMID
HMR_5285 | 142 Water + 142 Adenosine Triphosphate + Star -> 142 Orthophosphate + 21 L-Alanine + 22 L-Glutamate + 21 Glycine + 12 L-Proline + 10 L-Isoleucine + 142 Adenosine Diphosphate + 12 L-Threonine + 20 L-Arginine + 11 L-Asparagine + 10 L-Aspartate + 5 L-Cysteine + 17 L-Glutamine + 6 L-Histidine + 31 L-Leucine + 19 L-Lysine + 12 L-Methionine + 6 L-Phenylalanine + 20 L-Serine + 5 L-Tryptophan + 4 L-Tyrosine + 21 L-Valine | lysosome | 3.1.1.13 | CTSA or CTSG or LGMN or CTSZ or CTSH or CTSC or CTSD or NAPSA or CTSL or CTSV or CTSK or CTSS or CTSB or TPP1 or CTSW or CTSF or CTSE or CTSO | -
HMR_5286 | 96 Water + 96 Adenosine Triphosphate + Gm2A -> 96 Orthophosphate + 10 L-Alanine + 11 L-Glutamate + 13 Glycine + 19 L-Proline + 12 L-Isoleucine + 96 Adenosine Diphosphate + 10 L-Threonine + 4 L-Arginine + 3 L-Asparagine + 9 L-Aspartate + 8 L-Cysteine + 4 L-Glutamine + 3 L-Histidine + 28 L-Leucine + 11 L-Lysine + 4 L-Methionine + 5 L-Phenylalanine + 20 L-Serine + 3 L-Tryptophan + 4 L-Tyrosine + 12 L-Valine | lysosome | 3.1.1.13 | CTSA or CTSG or LGMN or CTSZ or CTSH or CTSC or CTSD or NAPSA or CTSL or CTSV or CTSK or CTSS or CTSB or TPP1 or CTSW or CTSF or CTSE or CTSO | -
HMR_5287 | 162 Water + 162 Adenosine Triphosphate + Apocytochrome-C -> 162 Orthophosphate + 38 L-Alanine + 15 L-Glutamate + 28 Glycine + 26 L-Proline + 6 L-Isoleucine + 162 Adenosine Diphosphate + 10 L-Threonine + 23 L-Arginine + 5 L-Asparagine + 14 L-Aspartate + 6 L-Cysteine + 7 L-Glutamine + 10 L-Histidine + 37 L-Leucine + 14 L-Lysine + 14 L-Methionine + 10 L-Phenylalanine + 25 L-Serine + 3 L-Tryptophan + 14 L-Tyrosine + 20 L-Valine | lysosome | 3.1.1.13 | CTSA or CTSG or LGMN or CTSZ or CTSH or CTSC or CTSD or NAPSA or CTSL or CTSV or CTSK or CTSS or CTSB or TPP1 or CTSW or CTSF or CTSE or CTSO | -
HMR_5289 | 234 Water + 234 Adenosine Triphosphate + PPARA (EnsG00000186951) -> 234 Orthophosphate + 31 L-Alanine + 34 L-Glutamate + 28 Glycine + 20 L-Proline + 29 L-Isoleucine + 234 Adenosine Diphosphate + 18 L-Threonine + 19 L-Arginine + 19 L-Asparagine + 27 L-Aspartate + 19 L-Cysteine + 16 L-Glutamine + 13 L-Histidine + 47 L-Leucine + 33 L-Lysine + 15 L-Methionine + 22 L-Phenylalanine + 37 L-Serine + 14 L-Tyrosine + 27 L-Valine | lysosome | 3.1.1.13 | CTSA or CTSG or LGMN or CTSZ or CTSH or CTSC or CTSD or NAPSA or CTSL or CTSV or CTSK or CTSS or CTSB or TPP1 or CTSW or CTSF or CTSE or CTSO | -
HMR_5290 | 2281 Water + 2281 Adenosine Triphosphate + ApoB48 -> 2281 Orthophosphate + 276 L-Alanine + 297 L-Glutamate + 207 Glycine + 171 L-Proline + 287 L-Isoleucine + 2281 Adenosine Diphosphate + 299 L-Threonine + 150 L-Arginine + 245 L-Asparagine + 234 L-Aspartate + 24 L-Cysteine + 231 L-Glutamine + 114 L-Histidine + 536 L-Leucine + 356 L-Lysine + 79 L-Methionine + 224 L-Phenylalanine + 393 L-Serine + 37 L-Tryptophan + 153 L-Tyrosine + 250 L-Valine | lysosome | 3.1.1.13 | CTSA or CTSG or LGMN or CTSZ or CTSH or CTSC or CTSD or NAPSA or CTSL or CTSV or CTSK or CTSS or CTSB or TPP1 or CTSW or CTSF or CTSE or CTSO | -
HMR_5291 | 237 Water + 237 Adenosine Triphosphate + LPL -> 237 Orthophosphate + 34 L-Alanine + 31 L-Glutamate + 32 Glycine + 20 L-Proline + 25 L-Isoleucine + 237 Adenosine Diphosphate + 25 L-Threonine + 22 L-Arginine + 20 L-Asparagine + 22 L-Aspartate + 10 L-Cysteine + 13 L-Glutamine + 16 L-Histidine + 38 L-Leucine + 35 L-Lysine + 7 L-Methionine + 21 L-Phenylalanine + 43 L-Serine + 9 L-Tryptophan + 17 L-Tyrosine + 35 L-Valine | lysosome | 3.1.1.13 | - | -
HMR_9817 | 52 Water + 52 Adenosine Triphosphate + Reduced Thioredoxin -> 52 Adenosine Diphosphate + 52 Orthophosphate + 10 L-Glutamate + 7 L-Aspartate + 8 L-Alanine + 3 L-Asparagine + 5 L-Cysteine + 5 L-Glutamine + 5 Glycine + 7 L-Serine + 4 L-Threonine + 12 L-Lysine + 3 L-Methionine + L-Histidine + L-Tyrosine + 4 L-Isoleucine + 6 L-Leucine + L-Tryptophan + 9 L-Phenylalanine + 3 L-Proline + 11 L-Valine | cytosol | - | - | -
HMR_9818 | 83 Water + 83 Adenosine Triphosphate + Reduced Thioredoxin -> 83 Adenosine Diphosphate + 83 Orthophosphate + 6 L-Glutamate + 12 L-Aspartate + 11 L-Alanine + 4 L-Asparagine + 3 L-Cysteine + 10 L-Glutamine + 10 Glycine + 8 L-Serine + 12 L-Threonine + 11 L-Lysine + 9 L-Arginine + 4 L-Methionine + 3 L-Histidine + 2 L-Tyrosine + 9 L-Isoleucine + 15 L-Leucine + 2 L-Tryptophan + 6 L-Phenylalanine + 12 L-Proline + 17 L-Valine | cytosol | 1.14.14.1 | - | -